MNXR179472: RXN-5962

Reaction: lutein (MNXM1371524) + NADP(+) (MNXM5) = O2 (MNXM735438) + NADPH (MNXM738702) + zeinoxanthin (MNXM739741)
Not balanced or not checked.
Compounds:
- lutein (MNXM1371524; chebi:28838), C40H56O2, charge 0, SMILES CC1=C[C@H](O)CC(C)(C)[C@H]1/C=C/C(C)=C/C=C/C(C)=C/C=C/C=C(C)/C=C/C=C(C)/C=C/C1=C(C)C[C@@H](O)CC1(C)C
- NADP(+) (MNXM5; chebi:58349), C21H25N7O17P3, charge -3, SMILES NC(=O)C1=CC=C[N+]([C@@H]2O[C@H](COP(=O)([O-])OP(=O)([O-])OC[C@H]3O[C@@H](N4C=NC5=C4N=CN=C5N)[C@H](OP(=O)([O-])[O-])[C@@H]3O)[C@@H](O)[C@H]2O)=C1
- O2 (MNXM735438; chebi:15379), O2, charge 0, SMILES O=O
- NADPH (MNXM738702; chebi:57783), C21H26N7O17P3, charge -4, SMILES NC(=O)C1=CN([C@@H]2O[C@H](COP(=O)([O-])OP(=O)([O-])OC[C@H]3O[C@@H](N4C=NC5=C4N=CN=C5N)[C@H](OP(=O)([O-])[O-])[C@@H]3O)[C@@H](O)[C@H]2O)C=CC1
- zeinoxanthin (MNXM739741; chebi:65244), C40H56O, charge 0, SMILES CC1=CCCC(C)(C)[C@H]1/C=C/C(C)=C/C=C/C(C)=C/C=C/C=C(C)/C=C/C=C(C)/C=C/C1=C(C)C[C@@H](O)CC1(C)C

The same reaction in each source database:
- ModelSEED rxn30862 (RXN-5962; reac_839): NADPH + O2 + Zeinoxanthin = NADP + Lutein
